Reaction: 3-hydroxy-2-phenylchromenylium + H(+) + 2 NADPH = (2R,3R)-Flavan-3-ol + 2 NADP(+)
Mass and charge balanced.
Compounds:
- 3-hydroxy-2-phenylchromenylium (MNXM14561; chebi:36113), C15H11O2, charge 1, SMILES OC1=C(C2=CC=CC=C2)[O+]=C2C=CC=CC2=C1
- H(+) (MNXM1; mnx:PROTON), H, charge 1, SMILES [H+]
- NADPH (MNXM738702; chebi:57783), C21H26N7O17P3, charge -4, SMILES NC(=O)C1=CN([C@@H]2O[C@H](COP(=O)([O-])OP(=O)([O-])OC[C@H]3O[C@@H](N4C=NC5=C4N=CN=C5N)[C@H](OP(=O)([O-])[O-])[C@@H]3O)[C@@H](O)[C@H]2O)C=CC1
- (2R,3R)-Flavan-3-ol (MNXM1556145; keggC:C22577), C15H14O2, charge 0, SMILES O[C@@H]1CC2=C(C=CC=C2)O[C@@H]1C1=CC=CC=C1
- NADP(+) (MNXM5; chebi:58349), C21H25N7O17P3, charge -3, SMILES NC(=O)C1=CC=C[N+]([C@@H]2O[C@H](COP(=O)([O-])OP(=O)([O-])OC[C@H]3O[C@@H](N4C=NC5=C4N=CN=C5N)[C@H](OP(=O)([O-])[O-])[C@@H]3O)[C@@H](O)[C@H]2O)=C1

The same reaction in each source database:
- KEGG: (2R,3R)-Flavan-3-ol + 2 NADP+ <=> Anthocyanidin with a 3-hydroxy group + 2 NADPH + H+

Names: (2R,3R)-flavan-3-ol:NADP+ 3,4-oxidoreductase; anthocyanidin reductase [(2R,3R)-flavan-3-ol-forming]
EC numbers: 1.3.1.77 (anthocyanidin reductase [(2R,3R)-flavan-3-ol-forming])
Source identifiers: KEGG R07352
MetaNetX MNXR111015
